eugenol and isoeugenol biosynthesis (MetaCyc pathway; reactions matched in BKMS-react)

- no enzyme assigned; isoeugenol synthase (EC 1.1.1.319): isoeugenol + acetate + NADP+ = coniferyl acetate + NADPH + H+
   note: natural substrates, multi-step reaction
   ids: MetaCyc RXN-9246; SABIO-RK 12705; BRENDA BR50009
-  (EC 2.3.1); acetyl-CoA-benzylalcohol acetyltransferase (EC 2.3.1.224); alcohol O-acetyltransferase (EC 2.3.1.84) [Saccharomyces cerevisiae S288C ATF1, ATF2, EEB1, EHT1]: coniferyl alcohol + acetyl-CoA = coniferyl acetate + CoA
   note: natural substrates
   ids: MetaCyc RXN-9244; BRENDA BS423190
- no enzyme assigned; eugenol synthase (EC 1.1.1.318): coniferyl acetate + NADPH + H+ = eugenol + acetate + NADP+
   note: The enzyme acts in the opposite direction. The enzymes from |FRAME: TAX-39350| (sweet basil) |CITS: [16782809][17912370]|, |FRAME: TAX-36903| and |FRAME: TAX-4102| |CITS:[18208524]| only accept coniferyl acetate and form |FRAME: CPD-6481|. The enzyme from |FRAME: TAX-271192| (anise) forms |FRAME: CPD-9933| (from 4-coumaryl acetate) in vivo, although the cloned enzyme can form eugenol from coniferyl acetate |CITS: [18987218]|. The enzyme from |FRAME: TAX-66636| (creosote bush) also forms |FRAME: CPD-6483| from a coumaryl ester and can use NADH |CITS: [17624297]|.; natural substrates
   ids: MetaCyc RXN-9245; SABIO-RK 12706; BRENDA BS417926
Gene names in square brackets are Swiss-Prot proteins with that EC number.